Curated chemical-gene interactions, Comparative Toxicogenomics Database
Organism: Chrysemys picta

Interactions in context:
- the compound inhibits the reaction [[6-fluorotestosterone co-treated with Norgestrel] binds to and results in increased activity of AR protein] (PMID 33049310)
- the compound binds to and results in increased activity of ESR1 protein (PMID 33049310)

Compound: diallyl phthalate (MeSH C049098)
